EC 4.2.3.229: ent-beyerene synthase

Reaction catalysed:
- ent-copalyl diphosphate = ent-beyerene + diphosphate
Comments:
- The enzyme has been shown to occur in castor bean (Ricinus communis) and rice (Oryza sativa).
- ent-beyerene is also a product of EC 4.2.3.19 of the moss Physcomitrella patens.
Class: Lyases (EC 4.-.-.-) > Carbon-oxygen lyases (EC 4.2.-.-) > Acting on phosphates (EC 4.2.3.-)
Rhea reactions: ent-copalyl diphosphate = ent-beyerene + diphosphate (RHEA:79011)
Cofactors recorded on its proteins: Mg(2+) (3)
Pathways recorded on its proteins:
- Secondary metabolite biosynthesis; terpenoid biosynthesis (3)

Swiss-Prot proteins (3 in 3 organisms):
- Oryza sativa subsp. japonica (Rice): KSL2 (Q0JA81)
- Physcomitrium patens (Spreading-leaved earth moss) (Physcomitrella patens): CPS/KS (A5A8G0)
- Ricinus communis (Castor bean): KSL4 (B9SIM3)
